A compound

Properties:
* Formula: C20H26O9
* Exact mass: 410.1577
* Mol weight: 410.41

Classification:
* Phytochemical compounds > Terpenoids > Triterpenoids (C30) > Dammarenes

Name of this compound: Bruceine D
KEGG compound C08752

Cross-references:
* CAS: 21499-66-1
* PubChem: 10945
* ChEBI: 68931
* KNApSAcK: C00003702
* J-GLOBAL: J34.225D
